MNXR121071: reaction in the MetaNetX namespace

Reaction: (25R)-cholest-5-ene-3beta,26-diol (MNXM1363872) + 2 a reduced ferredoxin [iron-sulfur] cluster (MNXM169) + 2 H(+) (MNXM1) + O2 (MNXM735438) = (25R)-3beta-hydroxy-5-cholesten-26-al (MNXM146673) + 2 an oxidized ferredoxin [iron-sulfur] cluster (MNXM178) + 2 H2O (WATER)
Mass and charge balanced.

The same reaction in each source database:
- MetaCyc RXN-17657: (25R)-26-hydroxycholesterol + 2 a reduced ferredoxin [iron-sulfur] cluster + dioxygen + 2 H+ => (25R)-26-oxocholesterol + 2 an oxidized ferredoxin [iron-sulfur] cluster + 2 H2O
